BioModels MODEL1009150000: Gille2010_HepatoNet1_Metabolic_Network (part 3 of 11)

Publication: PMID 20823849

This is the genome-scale metabolic network of a hepatocyte described in the article:
HepatoNet1: a comprehensive metabolic reconstruction of the human hepatocyte for the analysis of liver physiology.
Gille C, Bölling C, Hoppe A, Bulik S, Hoffmann S, Hübner K, Karlstädt A, Ganeshan R, König M, Rother K, Weidlich M, Behre J and Holzhütter HG. Mol Syst Biol. 2010 Sep 7;6:411.; PmID: 20823849 , DOI: 10.1038/msb.2010.62
Abstract:
We present HepatoNet1, the first reconstruction of a comprehensive metabolic network of the human hepatocyte that is shown to accomplish a large canon of known metabolic liver functions. The network comprises 777 metabolites in six intracellular and two extracellular compartments and 2539 reactions, including 1466 transport reactions. It is based on the manual evaluation of >1500 original scientific research publications to warrant a high-quality evidence-based model. The final network is the result of an iterative process of data compilation and rigorous computational testing of network functionality by means of constraint-based modeling techniques. Taking the hepatic detoxification of ammonia as an example, we show how the availability of nutrients and oxygen may modulate the interplay of various metabolic pathways to allow an efficient response of the liver to perturbations of the homeostasis of blood compounds.
This model was taken from the supplementary materials of the article. Only the notes and the compartment names were slightly altered.

- Chenodeoxycholoyl-CoA(c): symbol HC01426_c; in cytosol
- Chenodeoxycholoyl-CoA(p): symbol HC01426_p; in peroxysome
- Oxalosuccinate(c): symbol HC01434_c; in cytosol
- Oxalosuccinate(m): symbol HC01434_m; in mitochondrion
- Oxalosuccinate(p): symbol HC01434_p; in peroxysome
- 3-Carboxy-1-hydroxypropyl-ThPP(m): symbol HC01435_m; in mitochondrion
- Sedoheptulose-7P(c): symbol HC01436_c; in cytosol
- 3-Keto-beta-D-galactose(s): symbol HC01440_s; in extracellular_sinusoidal_space; fixed
- Lactose-6P(s): symbol HC01441_s; in extracellular_sinusoidal_space; fixed
- Galactosylglycerol(s): symbol HC01444_s; in extracellular_sinusoidal_space; fixed
- 3-Ketolactose(s): symbol HC01446_s; in extracellular_sinusoidal_space; fixed
- Zymosterol(r): symbol HC01451_r; in Golgi_EndoplasmaticReticulum
- 5alpha-Cholesta-7,24-dien-3beta-ol(r): symbol HC01452_r; in Golgi_EndoplasmaticReticulum
- 5beta-Cholestane-3alpha,7alpha,26-triol(c): symbol HC01453_c; in cytosol
- 5beta-Cholestane-3alpha,7alpha,26-triol(m): symbol HC01453_m; in mitochondrion
- 3alpha,7alpha-Dihydroxy-5beta-cholestan-26-al(c): symbol HC01454_c; in cytosol
- 5beta-Cholestane-3alpha,7alpha,12alpha,26-tetrol(c): symbol HC01455_c; in cytosol
- 5beta-Cholestane-3alpha,7alpha,12alpha,26-tetrol(m): symbol HC01455_m; in mitochondrion
- 3alpha,7alpha,12alpha,24-Tetrahydroxy-5beta-cholestanoyl-CoA(p): symbol HC01459_p; in peroxysome
- 7alpha-Hydroxy-5beta-cholestan-3-one(c): symbol HC01460_c; in cytosol
- 5beta-Cholestane-3alpha,7alpha-diol(c): symbol HC01461_c; in cytosol
- 5beta-Cholestane-3alpha,7alpha-diol(m): symbol HC01461_m; in mitochondrion
- 7alpha,12alpha-Dihydroxy-5beta-cholestan-3-one(c): symbol HC01462_c; in cytosol
- 3alpha,7alpha,12alpha-Trihydroxycoprostane(c): symbol HC01463_c; in cytosol
- 3alpha,7alpha,12alpha-Trihydroxycoprostane(m): symbol HC01463_m; in mitochondrion
- 7alpha-Hydroxycholest-4-en-3-one(r): symbol HC01464_r; in Golgi_EndoplasmaticReticulum
- 7alpha-Hydroxycholest-4-en-3-one(c): symbol HC01464_c; in cytosol
- 7alpha,12alpha-Dihydroxycholest-4-en-3-one(r): symbol HC01465_r; in Golgi_EndoplasmaticReticulum
- 7alpha,12alpha-Dihydroxycholest-4-en-3-one(c): symbol HC01465_c; in cytosol
- 3alpha,7alpha,12alpha-Trihydroxy-5beta-cholest-24-enoyl-CoA(p): symbol HC01466_p; in peroxysome
- Taurochenodeoxycholate(b): symbol HC01471_b; in bile_canaliculus; fixed
- Taurochenodeoxycholate(c): symbol HC01471_c; in cytosol
- Taurochenodeoxycholate(s): symbol HC01471_s; in extracellular_sinusoidal_space; fixed
- Taurochenodeoxycholate(p): symbol HC01471_p; in peroxysome
- Glycochenodeoxycholate(b): symbol HC01472_b; in bile_canaliculus; fixed
- Glycochenodeoxycholate(c): symbol HC01472_c; in cytosol
- Glycochenodeoxycholate(s): symbol HC01472_s; in extracellular_sinusoidal_space; fixed
- 3alpha,7alpha,12alpha-Trihydroxy-5beta-24-oxocholestanoyl-CoA(p): symbol HC01473_p; in peroxysome
- Deoxyinosine(c): symbol HC01493_c; in cytosol
- Deoxyinosine(s): symbol HC01493_s; in extracellular_sinusoidal_space
- 2-Amino-3-oxoadipate(m): symbol HC01496_m; in mitochondrion
- H2S2O3(c): symbol HC01501_c; in cytosol
- 3,4-Dihydroxymandelaldehyde(m): symbol HC01514_m; in mitochondrion
- 3,4-Dihydroxymandelate(m): symbol HC01517_m; in mitochondrion
- 3-Methoxy-4-hydroxyphenylacetaldehyde(m): symbol HC01518_m; in mitochondrion
- Homovanillate(m): symbol HC01519_m; in mitochondrion
- 3-Methoxy-4-hydroxyphenylglycolaldehyde(m): symbol HC01520_m; in mitochondrion
- Vanillylmandelate(m): symbol HC01521_m; in mitochondrion
- Gentisate_aldehyde(c): symbol HC01522_c; in cytosol
- 5-Hydroxyindoleacetaldehyde(c): symbol HC01536_c; in cytosol
- 5-Hydroxyindoleacetate(c): symbol HC01537_c; in cytosol
- 4-(2-Amino-3-hydroxyphenyl)-2,4-dioxobutanoate(c): symbol HC01547_c; in cytosol
- Formylanthranilate(c): symbol HC01553_c; in cytosol
- 3-Hydroxypropionyl-CoA(m): symbol HC01557_m; in mitochondrion; fixed
- gamma-Glutamyl-beta-cyanoalanine(s): symbol HC01577_s; in extracellular_sinusoidal_space; fixed
- Acetoacetyl-ACP(c): symbol HC01587_c; in cytosol
- Butyryl-ACP(c): symbol HC01588_c; in cytosol
- 3-Oxohexanoyl-ACP(c): symbol HC01589_c; in cytosol
- D-3-Hydroxyhexanoyl-ACP(c): symbol HC01590_c; in cytosol
- (2E)-Hexenoyl-ACP(c): symbol HC01591_c; in cytosol
- Hexanoyl-ACP(c): symbol HC01592_c; in cytosol
- 3-Oxooctanoyl-ACP(c): symbol HC01593_c; in cytosol
- (2E)-Octenoyl-ACP(c): symbol HC01594_c; in cytosol
- Octanoyl-ACP(c): symbol HC01595_c; in cytosol
- 3-Oxodecanoyl-ACP(c): symbol HC01596_c; in cytosol
- (2E)-Decenoyl-ACP(c): symbol HC01597_c; in cytosol
- Decanoyl-ACP(c): symbol HC01598_c; in cytosol
- 3-Oxododecanoyl-ACP(c): symbol HC01599_c; in cytosol
- D-3-Hydroxydodecanoyl-ACP(c): symbol HC01600_c; in cytosol
- (2E)-Dodecenoyl-ACP(c): symbol HC01601_c; in cytosol
- 3-Oxotetradecanoyl-ACP(c): symbol HC01602_c; in cytosol
- (2E)-Tetradecenoyl-ACP(c): symbol HC01603_c; in cytosol
- Tetradecanoyl-ACP(c): symbol HC01604_c; in cytosol
- 3-Oxohexadecanoyl-ACP(c): symbol HC01605_c; in cytosol
- (2E)-Hexadecenoyl-ACP(c): symbol HC01606_c; in cytosol
- Hexadecanoyl-ACP(c): symbol HC01607_c; in cytosol
- UroporphyrinogenI(s): symbol HC01609_s; in extracellular_sinusoidal_space; fixed
- CoproporphyrinogenI(s): symbol HC01610_s; in extracellular_sinusoidal_space; fixed
- Bilirubin-bisglucuronoside(r): symbol HC01616_r; in Golgi_EndoplasmaticReticulum
- Bilirubin-bisglucuronoside(b): symbol HC01616_b; in bile_canaliculus; fixed
- Bilirubin-bisglucuronoside(c): symbol HC01616_c; in cytosol
- Bilirubin-bisglucuronoside(s): symbol HC01616_s; in extracellular_sinusoidal_space; fixed
- Nicotinate_D-ribonucleoside(c): symbol HC01628_c; in cytosol
- Formamidopyrimidine_nucleoside_triphosphate(c): symbol HC01651_c; in cytosol
- Formamidopyrimidine_nucleoside_triphosphate(n): symbol HC01651_n; in nucleus
- 2,5-Diaminopyrimidine_nucleoside_triphosphate(c): symbol HC01652_c; in cytosol
- 2,5-Diaminopyrimidine_nucleoside_triphosphate(n): symbol HC01652_n; in nucleus
- N-(omega)-Hydroxyarginine(c): symbol HC01658_c; in cytosol
- L-erythro-4-Hydroxyglutamate(m): symbol HC01663_m; in mitochondrion
- LTD4(c): symbol HC01664_c; in cytosol; fixed
- LTD4(s): symbol HC01664_s; in extracellular_sinusoidal_space; fixed
- Propinol_adenylate(c): symbol HC01668_c; in cytosol
- Propinol_adenylate(m): symbol HC01668_m; in mitochondrion
- 2-Hydroxybutyrate(c): symbol HC01669_c; in cytosol
- 2-Hydroxybutyrate(s): symbol HC01669_s; in extracellular_sinusoidal_space; fixed
- Acetyl_adenylate(c): symbol HC01672_c; in cytosol
- gamma-Glutamyl-3-aminopropiononitrile(s): symbol HC01700_s; in extracellular_sinusoidal_space; fixed
- Sphingosine-1P(c): symbol HC01702_c; in cytosol
- 2,5-Diamino-6-(5-triphosphoryl-3,4-trihydroxy-2-oxopentyl)-_amino-4-oxopyrimidine(c): symbol HC01710_c; in cytosol
- 2,5-Diamino-6-(5-triphosphoryl-3,4-trihydroxy-2-oxopentyl)-_amino-4-oxopyrimidine(n): symbol HC01710_n; in nucleus
- S-Glutaryldihydrolipoamide(m): symbol HC01712_m; in mitochondrion
- N-Acetylneuraminate-9P(c): symbol HC01734_c; in cytosol
- gamma-Linolenate(r): symbol HC01757_r; in Golgi_EndoplasmaticReticulum
- gamma-Linolenate(c): symbol HC01757_c; in cytosol
- gamma-Linolenate(s): symbol HC01757_s; in extracellular_sinusoidal_space
- gamma-Linolenate(l): symbol HC01757_l; in lysosome
- Linolenate(r): symbol HC01758_r; in Golgi_EndoplasmaticReticulum
- Linolenate(c): symbol HC01758_c; in cytosol
- Linolenate(s): symbol HC01758_s; in extracellular_sinusoidal_space
- Linolenate(l): symbol HC01758_l; in lysosome
- Phenylacetate(c): symbol HC01781_c; in cytosol
- Phenylacetate(m): symbol HC01781_m; in mitochondrion
- Lepidimoide(c): symbol HC01787_c; in cytosol
- Lepidimoide(s): symbol HC01787_s; in extracellular_sinusoidal_space; fixed
- Lignocerate(c): symbol HC01788_c; in cytosol
- Lignocerate(s): symbol HC01788_s; in extracellular_sinusoidal_space; fixed
- Activated_methyl_group(c): symbol HC01797_c; in cytosol; fixed
- 4,4-Dimethyl-5alpha-cholesta-8,14,24-trien-3beta-ol(r): symbol HC01808_r; in Golgi_EndoplasmaticReticulum
- Phosphodimethylethanolamine(c): symbol HC01842_c; in cytosol
- Fe2+(c): symbol HC01846_c; in cytosol
- Fe2+(s): symbol HC01846_s; in extracellular_sinusoidal_space; fixed
- Fe2+(m): symbol HC01846_m; in mitochondrion
- Fe3+(s): symbol HC01847_s; in extracellular_sinusoidal_space; fixed
- Fibrinogen(c): symbol HC01852_c; in cytosol
- Fibrinogen(s): symbol HC01852_s; in extracellular_sinusoidal_space; fixed
- Fibrinogen(l): symbol HC01852_l; in lysosome
- Haptoglobin(c): symbol HC01939_c; in cytosol
- Haptoglobin(s): symbol HC01939_s; in extracellular_sinusoidal_space; fixed
- Haptoglobin(l): symbol HC01939_l; in lysosome
- HDL(r): symbol HC01940_r; in Golgi_EndoplasmaticReticulum
- HDL(s): symbol HC01940_s; in extracellular_sinusoidal_space; fixed
- HDL(l): symbol HC01940_l; in lysosome
- Plasminogen(c): symbol HC01942_c; in cytosol
- Plasminogen(s): symbol HC01942_s; in extracellular_sinusoidal_space; fixed
- Plasminogen(l): symbol HC01942_l; in lysosome
- Prothrombin(c): symbol HC01943_c; in cytosol
- Prothrombin(s): symbol HC01943_s; in extracellular_sinusoidal_space; fixed
- Prothrombin(l): symbol HC01943_l; in lysosome
- ApoTransferin(c): symbol HC01944_c; in cytosol
- ApoTransferin(s): symbol HC01944_s; in extracellular_sinusoidal_space; fixed
- ApoTransferin(l): symbol HC01944_l; in lysosome
- VLDL(r): symbol HC01945_r; in Golgi_EndoplasmaticReticulum
- VLDL(s): symbol HC01945_s; in extracellular_sinusoidal_space; fixed
- VLDL(l): symbol HC01945_l; in lysosome
- Cholesterol-ester-pool(r): symbol HC01969_r; in Golgi_EndoplasmaticReticulum; fixed
- Cholesterol-ester-pool(l): symbol HC01969_l; in lysosome
- LDL(s): symbol HC01971_s; in extracellular_sinusoidal_space; fixed
- LDL(l): symbol HC01971_l; in lysosome
- Palmitolate(r): symbol HC01981_r; in Golgi_EndoplasmaticReticulum
- Palmitolate(c): symbol HC01981_c; in cytosol
- Palmitolate(s): symbol HC01981_s; in extracellular_sinusoidal_space; fixed
- Palmitolate(l): symbol HC01981_l; in lysosome
- Linoleoyl-CoA(r): symbol HC01983_r; in Golgi_EndoplasmaticReticulum
- Linoleoyl-CoA(c): symbol HC01983_c; in cytosol
- Linoleoyl-CoA(p): symbol HC01983_p; in peroxysome
- Linolenoyl-CoA(r): symbol HC01984_r; in Golgi_EndoplasmaticReticulum
- gamma-Linolenoyl-CoA(r): symbol HC01985_r; in Golgi_EndoplasmaticReticulum
- gamma-Linolenoyl-CoA(c): symbol HC01985_c; in cytosol
- Arachidonyl-CoA(r): symbol HC01986_r; in Golgi_EndoplasmaticReticulum
- Arachidonyl-CoA(c): symbol HC01986_c; in cytosol
- Arachidonyl-CoA(p): symbol HC01986_p; in peroxysome
- Stearoyl-ACP(c): symbol HC01988_c; in cytosol
- Ceramide-pool(r): symbol HC01990_r; in Golgi_EndoplasmaticReticulum
- Ceramide-pool(c): symbol HC01990_c; in cytosol
- PC-VLDL-pool(r): symbol HC02000_r; in Golgi_EndoplasmaticReticulum; fixed
- PC-VLDL-pool(c): symbol HC02000_c; in cytosol
- PC-VLDL-pool(s): symbol HC02000_s; in extracellular_sinusoidal_space; fixed
- PC-VLDL-pool(l): symbol HC02000_l; in lysosome
- PE-VLDL-pool(r): symbol HC02002_r; in Golgi_EndoplasmaticReticulum; fixed
- PE-VLDL-pool(b): symbol HC02002_b; in bile_canaliculus; fixed
- PE-VLDL-pool(c): symbol HC02002_c; in cytosol
- PE-VLDL-pool(l): symbol HC02002_l; in lysosome
- PS-VLDL-pool(r): symbol HC02006_r; in Golgi_EndoplasmaticReticulum; fixed
- PS-VLDL-pool(b): symbol HC02006_b; in bile_canaliculus; fixed
- PS-VLDL-pool(c): symbol HC02006_c; in cytosol
- PS-VLDL-pool(l): symbol HC02006_l; in lysosome
- SM-pool(r): symbol HC02007_r; in Golgi_EndoplasmaticReticulum; fixed
- SM-pool(b): symbol HC02007_b; in bile_canaliculus; fixed
- SM-pool(c): symbol HC02007_c; in cytosol
- SM-pool(l): symbol HC02007_l; in lysosome
- Glucosylceramide-pool(r): symbol HC02008_r; in Golgi_EndoplasmaticReticulum; fixed
- Glucosylceramide-pool(c): symbol HC02008_c; in cytosol; fixed
- Glucosylceramide-pool(s): symbol HC02008_s; in extracellular_sinusoidal_space; fixed
- PI-pool(r): symbol HC02009_r; in Golgi_EndoplasmaticReticulum; fixed
- PI-pool(c): symbol HC02009_c; in cytosol
- PI-pool(l): symbol HC02009_l; in lysosome
- 2-Lysolecithin-pool(r): symbol HC02016_r; in Golgi_EndoplasmaticReticulum; fixed
- 2-Lysolecithin-pool(c): symbol HC02016_c; in cytosol
- 2-Lysolecithin-pool(l): symbol HC02016_l; in lysosome
- Cholesterol-ester-palm(r): symbol HC02020_r; in Golgi_EndoplasmaticReticulum
- Cholesterol-ester-palm(l): symbol HC02020_l; in lysosome
- Cholesterol-ester-palmn(r): symbol HC02021_r; in Golgi_EndoplasmaticReticulum
- Cholesterol-ester-stea(r): symbol HC02022_r; in Golgi_EndoplasmaticReticulum
- Cholesterol-ester-stea(l): symbol HC02022_l; in lysosome
- Cholesterol-ester-ol(r): symbol HC02023_r; in Golgi_EndoplasmaticReticulum
- Cholesterol-ester-ol(l): symbol HC02023_l; in lysosome
- Cholesterol-ester-lin(r): symbol HC02024_r; in Golgi_EndoplasmaticReticulum
- Cholesterol-ester-lin(l): symbol HC02024_l; in lysosome
- Cholesterol-ester-ala(r): symbol HC02025_r; in Golgi_EndoplasmaticReticulum
- Cholesterol-ester-gla(r): symbol HC02026_r; in Golgi_EndoplasmaticReticulum
- Cholesterol-ester-arach(r): symbol HC02027_r; in Golgi_EndoplasmaticReticulum
- Cholesterol-ester-arach(l): symbol HC02027_l; in lysosome
- 1-Acylglycerol-3P-palm(c): symbol HC02029_c; in cytosol
- 1-Acylglycerol-3P-palmn(c): symbol HC02030_c; in cytosol
- 1-Acylglycerol-3P-stea(c): symbol HC02031_c; in cytosol
- 1-Acylglycerol-3P-ol(c): symbol HC02032_c; in cytosol
- 1-Acylglycerol-3P-lin(c): symbol HC02033_c; in cytosol
- 1-Acylglycerol-3P-arach(c): symbol HC02036_c; in cytosol
- 1-Acylglycerol-3P-VLDL-TG1-pool(c): symbol HC02037_c; in cytosol
- 1-Acylglycerol-3P-VLDL-PC-pool(c): symbol HC02038_c; in cytosol
- 1-Acylglycerol-3P-VLDL-PE-pool(c): symbol HC02039_c; in cytosol
- 1-Acylglycerol-3P-VLDL-PS-pool(c): symbol HC02040_c; in cytosol
- 1-Acylglycerol-3P-VLDL-PI-pool(c): symbol HC02041_c; in cytosol
- 1-Acylglycerol-3P-VLDL-SM-pool(c): symbol HC02042_c; in cytosol
- Acyl-CoA-VLDL-TG2-pool(c): symbol HC02043_c; in cytosol
- Acyl-CoA-VLDL-PC-pool(c): symbol HC02044_c; in cytosol
- Acyl-CoA-VLDL-PE-pool(c): symbol HC02045_c; in cytosol
- Acyl-CoA-VLDL-PS-pool(c): symbol HC02046_c; in cytosol
- Acyl-CoA-VLDL-PI-pool(c): symbol HC02047_c; in cytosol
- Acyl-CoA-VLDL-SM-pool(c): symbol HC02048_c; in cytosol
- Phosphatidate-VLDL-TG-pool(c): symbol HC02049_c; in cytosol
- Phosphatidate-VLDL-PC-pool(c): symbol HC02050_c; in cytosol
- Phosphatidate-VLDL-PE-pool(c): symbol HC02051_c; in cytosol
- Phosphatidate-VLDL-PS-pool(c): symbol HC02052_c; in cytosol
- Phosphatidate-VLDL-PI-pool(c): symbol HC02053_c; in cytosol
- Phosphatidate-VLDL-SM-pool(c): symbol HC02054_c; in cytosol
- 1,2-Diacylglycerol-VLDL-TG-pool(c): symbol HC02055_c; in cytosol
- 1,2-Diacylglycerol-VLDL-PC-pool(c): symbol HC02056_c; in cytosol
- 1,2-Diacylglycerol-VLDL-PE-pool(c): symbol HC02057_c; in cytosol
- 1,2-Diacylglycerol-VLDL-PS-pool(c): symbol HC02058_c; in cytosol
- 1,2-Diacylglycerol-VLDL-PI-pool(c): symbol HC02059_c; in cytosol
- 1,2-Diacylglycerol-VLDL-SM-pool(c): symbol HC02060_c; in cytosol
- Acyl-CoA-VLDL-TG3-pool(c): symbol HC02061_c; in cytosol
- Triacylglycerol-VLDL-pool(r): symbol HC02062_r; in Golgi_EndoplasmaticReticulum; fixed
- Triacylglycerol-VLDL-pool(c): symbol HC02062_c; in cytosol
- Triacylglycerol-VLDL-pool(l): symbol HC02062_l; in lysosome
- Fatty-acid-VLDL-TG3-pool(c): symbol HC02063_c; in cytosol
- Fatty-acid-VLDL-TG2-pool(c): symbol HC02064_c; in cytosol
- Fatty-acid-VLDL-TG1-pool(c): symbol HC02065_c; in cytosol
- Fatty-acid-VLDL-PC-pool(r): symbol HC02066_r; in Golgi_EndoplasmaticReticulum
- Fatty-acid-VLDL-PC-pool(c): symbol HC02066_c; in cytosol
- Fatty-acid-VLDL-PC-pool(l): symbol HC02066_l; in lysosome
- Fatty-acid-VLDL-PE-pool(c): symbol HC02067_c; in cytosol
- Fatty-acid-VLDL-PS-pool(c): symbol HC02068_c; in cytosol
- Fatty-acid-VLDL-PI-pool(c): symbol HC02069_c; in cytosol
- Fatty-acid-VLDL-SM-pool(c): symbol HC02070_c; in cytosol
- 1-Acylglycerol-VLDL-TG1-pool(c): symbol HC02071_c; in cytosol
- 1-Acylglycerol-VLDL-PC-pool(c): symbol HC02072_c; in cytosol
- 1-Acylglycerol-VLDL-PE-pool(c): symbol HC02073_c; in cytosol
- 1-Acylglycerol-VLDL-PS-pool(c): symbol HC02074_c; in cytosol
- 1-Acylglycerol-VLDL-PI-pool(c): symbol HC02075_c; in cytosol
- 1-Acylglycerol-VLDL-SM-pool(c): symbol HC02076_c; in cytosol
- CDP-diacylglycerol-VLDL-PI-pool(r): symbol HC02078_r; in Golgi_EndoplasmaticReticulum
- CDP-diacylglycerol-VLDL-PI-pool(c): symbol HC02078_c; in cytosol
- CDP-diacylglycerol-VLDL-PI-pool(l): symbol HC02078_l; in lysosome
- PE-PS-VLDL-pool(c): symbol HC02079_c; in cytosol
- Bile-PC-pool(b): symbol HC02080_b; in bile_canaliculus; fixed
- Bile-PC-pool(c): symbol HC02080_c; in cytosol
- Acyl-CoA-Bile-PC-pool(c): symbol HC02082_c; in cytosol
- 1-Acylglycerol-3P-Bile-PC-pool(c): symbol HC02084_c; in cytosol
- 1,2-Diacylglycerol-Bile-PC-pool(c): symbol HC02085_c; in cytosol
- Phosphatidate-Bile-PC-pool(c): symbol HC02086_c; in cytosol
- CL-pool(m): symbol HC02087_m; in mitochondrion; fixed
- Acyl-CoA-CL-pool(c): symbol HC02089_c; in cytosol
- Acyl-CoA-CL-pool(m): symbol HC02089_m; in mitochondrion
- 1-Acylglycerol-3P-CL-pool(m): symbol HC02091_m; in mitochondrion
- Phosphatidate-CL-pool(m): symbol HC02093_m; in mitochondrion
- CDP-diacylglycerol-CL-pool(m): symbol HC02094_m; in mitochondrion
- PGP-CL-pool(m): symbol HC02095_m; in mitochondrion
- PG-CL-pool(m): symbol HC02096_m; in mitochondrion
- 3-Oxostearoyl-ACP(c): symbol HC02097_c; in cytosol
- 3-Hydroxystearoyl-ACP(c): symbol HC02098_c; in cytosol
- (2E)-Octadecenoyl-ACP(c): symbol HC02099_c; in cytosol
- Dihomo-gamma-linolenate(r): symbol HC02100_r; in Golgi_EndoplasmaticReticulum
- Dihomo-gamma-linolenate(c): symbol HC02100_c; in cytosol
- Dihomo-gamma-linolenate(s): symbol HC02100_s; in extracellular_sinusoidal_space
- Dihomo-gamma-linolenate(l): symbol HC02100_l; in lysosome
- Dihomo-gamma-linolenoyl-CoA(r): symbol HC02102_r; in Golgi_EndoplasmaticReticulum
- Dihomo-gamma-linolenoyl-CoA(c): symbol HC02102_c; in cytosol
- 4alpha-Methylzymosterol-4-carboxylate(r): symbol HC02108_r; in Golgi_EndoplasmaticReticulum
- 3-Keto-4-methylzymosterol(r): symbol HC02109_r; in Golgi_EndoplasmaticReticulum
- 4alpha-Methylzymosterol(r): symbol HC02110_r; in Golgi_EndoplasmaticReticulum
- ATP-energy(c): symbol HC02111_c; in cytosol; fixed
- ATP-energy(m): symbol HC02111_m; in mitochondrion; fixed
- NADH-redox-potential(r): symbol HC02112_r; in Golgi_EndoplasmaticReticulum; fixed
- NADH-redox-potential(c): symbol HC02112_c; in cytosol; fixed
- NADH-redox-potential(m): symbol HC02112_m; in mitochondrion; fixed
- NADH-redox-potential(p): symbol HC02112_p; in peroxysome; fixed
- NADPH-redox-potential(r): symbol HC02113_r; in Golgi_EndoplasmaticReticulum; fixed
- NADPH-redox-potential(c): symbol HC02113_c; in cytosol; fixed
- NADPH-redox-potential(m): symbol HC02113_m; in mitochondrion; fixed
- NADPH-redox-potential(p): symbol HC02113_p; in peroxysome; fixed
- FADH-redox-potential(c): symbol HC02114_c; in cytosol; fixed
- Proton-gradient(c): symbol HC02115_c; in cytosol; fixed
- Proton-gradient(m): symbol HC02115_m; in mitochondrion; fixed
- activated-sulphur(c): symbol HC02116_c; in cytosol; fixed
- Chitin-component(s): symbol HC02118_s; in extracellular_sinusoidal_space; fixed
- Adenosylmethioninamine-potential(c): symbol HC02119_c; in cytosol; fixed
- Methylthioribose-1P(c): symbol HC02120_c; in cytosol; fixed
- Hydroxymethylglutathione(c): symbol HC02121_c; in cytosol
- Formylglutathione(c): symbol HC02122_c; in cytosol
- Cholestenol(r): symbol HC02126_r; in Golgi_EndoplasmaticReticulum
- THF-hexaglutamate(c): symbol HC02129_c; in cytosol
- Glycogenin(c): symbol HC02131_c; in cytosol
- Glycogenin-G8(c): symbol HC02132_c; in cytosol
- Glycogenin-G11(c): symbol HC02133_c; in cytosol
- Glycogenin-G4G7(c): symbol HC02134_c; in cytosol; fixed
- Glycogenin-G4G4(c): symbol HC02135_c; in cytosol
- Glycogenin-G7G1(c): symbol HC02136_c; in cytosol
- Glycogenin-G7(c): symbol HC02137_c; in cytosol
- L-Oleoylcarnitine(c): symbol HC02147_c; in cytosol
- L-Oleoylcarnitine(m): symbol HC02147_m; in mitochondrion
- O-Propanoylcarnitine(c): symbol HC02149_c; in cytosol
- O-Propanoylcarnitine(m): symbol HC02149_m; in mitochondrion
- O-Butanoylcarnitine(c): symbol HC02150_c; in cytosol
- O-Butanoylcarnitine(m): symbol HC02150_m; in mitochondrion
- GM4-pool(c): symbol HC02154_c; in cytosol; fixed
- GM4-pool(s): symbol HC02154_s; in extracellular_sinusoidal_space; fixed
- Dihydroceramide-pool(c): symbol HC02158_c; in cytosol
- GM2-pool(s): symbol HC02160_s; in extracellular_sinusoidal_space; fixed
- GM1-pool(s): symbol HC02161_s; in extracellular_sinusoidal_space; fixed
- LacCer-pool(r): symbol HC02162_r; in Golgi_EndoplasmaticReticulum; fixed
- LacCer-pool(s): symbol HC02162_s; in extracellular_sinusoidal_space; fixed
- Ceramide-1P-pool(c): symbol HC02165_c; in cytosol
- Carbonate(c): symbol HC02169_c; in cytosol
- Carbonate(s): symbol HC02169_s; in extracellular_sinusoidal_space
- Zinc(c): symbol HC02172_c; in cytosol
- Zinc(s): symbol HC02172_s; in extracellular_sinusoidal_space
- decanoic-acid(c): symbol HC02175_c; in cytosol
- decanoic-acid(s): symbol HC02175_s; in extracellular_sinusoidal_space
- lauric-acid(c): symbol HC02176_c; in cytosol
- lauric-acid(s): symbol HC02176_s; in extracellular_sinusoidal_space
- myristic-acid(c): symbol HC02177_c; in cytosol
- myristic-acid(s): symbol HC02177_s; in extracellular_sinusoidal_space
- 20-hydroxy-arachidonate(c): symbol HC02179_c; in cytosol
- 20-hydroxy-arachidonate(s): symbol HC02179_s; in extracellular_sinusoidal_space
- thromboxane-b2(c): symbol HC02180_c; in cytosol
- thromboxane-b2(s): symbol HC02180_s; in extracellular_sinusoidal_space
- leukotriene-a4(c): symbol HC02181_c; in cytosol
- leukotriene-a4(s): symbol HC02181_s; in extracellular_sinusoidal_space
- leukotriene-b4(c): symbol HC02182_c; in cytosol
- leukotriene-b4(s): symbol HC02182_s; in extracellular_sinusoidal_space
- leukotriene-e4(c): symbol HC02185_c; in cytosol
- leukotriene-e4(s): symbol HC02185_s; in extracellular_sinusoidal_space
- leukotriene-f4(c): symbol HC02186_c; in cytosol
- leukotriene-f4(s): symbol HC02186_s; in extracellular_sinusoidal_space
- reverse-triiodthyronine(c): symbol HC02187_c; in cytosol
- reverse-triiodthyronine(s): symbol HC02187_s; in extracellular_sinusoidal_space
- Bilirubin-monoglucuronoside(c): symbol HC02188_c; in cytosol
- Bilirubin-monoglucuronoside(s): symbol HC02188_s; in extracellular_sinusoidal_space
- lithocholate(c): symbol HC02191_c; in cytosol
- lithocholate(s): symbol HC02191_s; in extracellular_sinusoidal_space
- taurolithocholate(c): symbol HC02192_c; in cytosol
- taurolithocholate(s): symbol HC02192_s; in extracellular_sinusoidal_space
- glycolithocholate(c): symbol HC02193_c; in cytosol
- glycolithocholate(s): symbol HC02193_s; in extracellular_sinusoidal_space
- ursodeoxycholate(c): symbol HC02194_c; in cytosol
- ursodeoxycholate(s): symbol HC02194_s; in extracellular_sinusoidal_space
- tauroursodeoxycholate(c): symbol HC02195_c; in cytosol
- tauroursodeoxycholate(s): symbol HC02195_s; in extracellular_sinusoidal_space
- glycoursodeoxycholate(c): symbol HC02196_c; in cytosol
- glycoursodeoxycholate(s): symbol HC02196_s; in extracellular_sinusoidal_space
- sulfoglycolithocholate(c): symbol HC02197_c; in cytosol
- sulfoglycolithocholate(s): symbol HC02197_s; in extracellular_sinusoidal_space
- sulfotaurolithocholate(c): symbol HC02198_c; in cytosol
- sulfotaurolithocholate(s): symbol HC02198_s; in extracellular_sinusoidal_space
- glutathionyl-leuc4(b): symbol HC02199_b; in bile_canaliculus
- glutathionyl-leuc4(c): symbol HC02199_c; in cytosol
- glutathionyl-leuc4(s): symbol HC02199_s; in extracellular_sinusoidal_space
- S-glutathionyl-2-4-dinitrobenzene(b): symbol HC02200_b; in bile_canaliculus
- S-glutathionyl-2-4-dinitrobenzene(c): symbol HC02200_c; in cytosol
- S-glutathionyl-2-4-dinitrobenzene(s): symbol HC02200_s; in extracellular_sinusoidal_space
- S-glutathionyl-ethacrynic-acid(b): symbol HC02201_b; in bile_canaliculus
- S-glutathionyl-ethacrynic-acid(c): symbol HC02201_c; in cytosol
- S-glutathionyl-ethacrynic-acid(s): symbol HC02201_s; in extracellular_sinusoidal_space
- prostaglandin-a1(c): symbol HC02202_c; in cytosol
- prostaglandin-a1(s): symbol HC02202_s; in extracellular_sinusoidal_space
- prostaglandin-a2(c): symbol HC02203_c; in cytosol
- prostaglandin-a2(s): symbol HC02203_s; in extracellular_sinusoidal_space
- prostaglandin-b1(c): symbol HC02204_c; in cytosol
- prostaglandin-b1(s): symbol HC02204_s; in extracellular_sinusoidal_space
- prostaglandin-b2(c): symbol HC02205_c; in cytosol
- prostaglandin-b2(s): symbol HC02205_s; in extracellular_sinusoidal_space
- prostaglandin-c1(c): symbol HC02206_c; in cytosol
- prostaglandin-c1(s): symbol HC02206_s; in extracellular_sinusoidal_space
- prostaglandin-c2(c): symbol HC02207_c; in cytosol
- prostaglandin-c2(s): symbol HC02207_s; in extracellular_sinusoidal_space
- prostaglandin-d1(c): symbol HC02208_c; in cytosol
- prostaglandin-d1(s): symbol HC02208_s; in extracellular_sinusoidal_space
- prostaglandin-d2(c): symbol HC02209_c; in cytosol
- prostaglandin-d2(s): symbol HC02209_s; in extracellular_sinusoidal_space
- prostaglandin-d3(c): symbol HC02210_c; in cytosol
- prostaglandin-d3(s): symbol HC02210_s; in extracellular_sinusoidal_space
- prostaglandin-e1(c): symbol HC02211_c; in cytosol
- prostaglandin-e1(s): symbol HC02211_s; in extracellular_sinusoidal_space
- prostaglandin-e2(c): symbol HC02212_c; in cytosol
- prostaglandin-e2(s): symbol HC02212_s; in extracellular_sinusoidal_space
- prostaglandin-e3(c): symbol HC02213_c; in cytosol
- prostaglandin-e3(s): symbol HC02213_s; in extracellular_sinusoidal_space
- prostaglandin-f1alpha(c): symbol HC02214_c; in cytosol
- prostaglandin-f1alpha(s): symbol HC02214_s; in extracellular_sinusoidal_space
- prostaglandin-f2alpha(c): symbol HC02215_c; in cytosol
- prostaglandin-f2alpha(s): symbol HC02215_s; in extracellular_sinusoidal_space
- prostaglandin-f2beta(c): symbol HC02216_c; in cytosol
- prostaglandin-f2beta(s): symbol HC02216_s; in extracellular_sinusoidal_space
- prostaglandin-g2(c): symbol HC02217_c; in cytosol
- prostaglandin-g2(s): symbol HC02217_s; in extracellular_sinusoidal_space
- prostaglandin-h2(c): symbol HC02218_c; in cytosol
- prostaglandin-h2(s): symbol HC02218_s; in extracellular_sinusoidal_space
- prostaglandin-i2(c): symbol HC02219_c; in cytosol
- prostaglandin-i2(s): symbol HC02219_s; in extracellular_sinusoidal_space
- sulfochenodeoxycholate(c): symbol HC02220_c; in cytosol
- sulfochenodeoxycholate(s): symbol HC02220_s; in extracellular_sinusoidal_space
- mitoApo-ACP(m): symbol HC02222_m; in mitochondrion
- mitoACP(m): symbol HC02223_m; in mitochondrion; fixed
- mitoThioredoxin(c): symbol HC02224_c; in cytosol
- mitoThioredoxin(m): symbol HC02224_m; in mitochondrion; fixed
- mitoOxidizedThioredoxin(m): symbol HC02225_m; in mitochondrion
- Hexadecenal(c): symbol HC02228_c; in cytosol
- 3-oxolaur-cis-5-enoyl-CoA(m): symbol HC10692_m; in mitochondrion
- cis-laur-5-enoyl-CoA(m): symbol HC10695_m; in mitochondrion
- 3-oxomyrist-7-enoyl-CoA(m): symbol HC10782_m; in mitochondrion
- cis-myrist-7-enoyl-CoA(m): symbol HC10784_m; in mitochondrion
- palmitoleoyl-CoA(r): symbol HC10852_r; in Golgi_EndoplasmaticReticulum
- palmitoleoyl-CoA(c): symbol HC10852_c; in cytosol
- palmitoleoyl-CoA(m): symbol HC10852_m; in mitochondrion
- 3-oxopalmitoleoyl-CoA(m): symbol HC10853_m; in mitochondrion